Text mining of the figure suggests these Homo sapiens genes: CAT, APC, GSK3B, CTNNB1, PSD, RHO, MAP1B, MAP2, MUSK

Caption: Wnt transduction pathways and their functions during synapse development, function and plasticity. (a) Summary of the canonical Wnt signaling pathway. In this pathway, secreted Wnts bind to Fz receptors in the receiving cell. This binding activates the scaffolding PDZ protein DVL, which disrupts a so-called ‘destruction complex’ containing GSK-3β, axin and APC. In the absence of Wnt signaling, this complex constitutively phosphorylates β-catenin, leading to its degradation by ubiquitin-dependent proteasomal degradation. Wnt binding to Fz receptors disrupts the destruction complex, resulting in cytoplasmic stabilization of β-catenin and its import into the nucleus. In the nucleus, β-catenin associates with members of the LEF/TCF transcription factor family to regulate transcription. Also depicted are a Wnt antagonist FRP and an inhibitor of GSK-3, frequently rearranged in advanced T-cell lymphomas–GSK-3-binding protein (Frat–GBP), which can also bind to DVL. (b) The Wnt–Ca2+signaling pathway. In this pathway, Fz activation by Wnts leads to increased intracellular Ca2+ and nuclear import of the transcription factor NF-AT. (c) The Frizzled nuclear import (FNI) pathway. In this signaling pathway, Wnts binds to Fz2 receptors in the receiving cell. Fz is endocytosed and back-transported towards the nucleus in a process that depends on its binding to the 7-PDZ protein GRIP. At some point during this trafficking, the C-terminal region of Fz2 is cleaved, and the cleaved fragment imported into the nucleus. (d) The divergent canonical Wnt pathway. In this signaling pathway, Wnt binding to Fz inhibits the destruction complex, and prevents the phosphorylation of microtubule-associated proteins such as MAP1B, Tau and MAP2, thereby regulating microtubule stability. (e) The PCP pathway. In this transduction pathway, Fz acts through JNK to regulate the cytoskeleton. Abbreviations: CAMKII, calcium–calmodulin-dependent protein kinase II; LRP, low-density lipoprotein receptor; PKC, protein kinase C.
Paper: Wnts: up-and-coming at the synapse. Sean D. Speese, et al. Trends Neurosci. ;30(6):268-275. PMC3499976, F1
Pathway figure: Wnt transduction pathways and their functions during synapse development, function and plasticity
